SCAMP2 (Homo sapiens): relations recorded in Comparative Toxicogenomics Database

SCAMP2 is affected by FR900359 [PMID 37730182]; Lactic Acid [PMID 30851411]; Resveratrol [PMID 23557933]; Vincristine [PMID 23649840]; acrolein [PMID 32699268]; alpha-pinene [PMID 32699268]; atrazine [PMID 22378314, 25929836]; bisphenol A [PMID 31601247]; cyclosporin A [PMID 25562108]; dicrotophos [PMID 28302478]; disodium selenite [PMID 18175754]; doxorubicin [PMID 29803840]; ivermectin [PMID 32959892]; lead(0) [PMID 19921347]; ozone [PMID 32699268]; paracetamol [PMID 22230336]; valproic acid [PMID 29154799]; volatile organic compound [PMID 32699268].